Pathway: L-valine biosynthesis
Organism: Maridesulfovibrio salexigens (strain ATCC 14822 / DSM 2638 / NCIMB 8403 / VKM B-1763) (Desulfovibrio salexigens)

Class: Amino-acid biosynthesis

Sub-pathway: L-valine from pyruvate
Step 2 of 4: Ketol-acid reductoisomerase (NADP(+)), gene ilvC (Desal_2396), UniProt C6BXE6, EC 1.1.1.86
  (2R)-2,3-dihydroxy-3-methylbutanoate + NADP(+) = (2S)-2-acetolactate + NADPH + H(+) [RHEA:22068]
  (2R,3R)-2,3-dihydroxy-3-methylpentanoate + NADP(+) = (S)-2-ethyl-2-hydroxy-3-oxobutanoate + NADPH + H(+) [RHEA:13493]
  Cofactors: Mg(2+)
  Function: Involved in the biosynthesis of branched-chain amino acids (BCAA). Catalyzes an alkyl-migration followed by a ketol-acid reduction of (S)-2-acetolactate (S2AL) to yield (R)-2,3-dihydroxy-isovalerate. In the isomerase reaction, S2AL is rearranged via a Mg-dependent methyl migration to produce 3-hydroxy-3-methyl-2-ketobutyrate (HMKB). In the reductase reaction, this 2-ketoacid undergoes a metal-dependent reduction by NADPH to yield (R)-2,3-dihydroxy-isovalerate.
  Evidence for the pathway: by sequence model
Step 3 of 4: Dihydroxy-acid dehydratase, gene ilvD (Desal_3776), UniProt C6BUM7, EC 4.2.1.9
  (2R)-2,3-dihydroxy-3-methylbutanoate => 3-methyl-2-oxobutanoate + H2O [RHEA:24809]
  (2R,3R)-2,3-dihydroxy-3-methylpentanoate => (S)-3-methyl-2-oxopentanoate + H2O [RHEA:27694]
  Cofactors: [2Fe-2S] cluster, Mg(2+)
  Function: Functions in the biosynthesis of branched-chain amino acids. Catalyzes the dehydration of (2R,3R)-2,3-dihydroxy-3-methylpentanoate (2,3-dihydroxy-3-methylvalerate) into 2-oxo-3-methylpentanoate (2-oxo-3-methylvalerate) and of (2R)-2,3-dihydroxy-3-methylbutanoate (2,3-dihydroxyisovalerate) into 2-oxo-3-methylbutanoate (2-oxoisovalerate), the penultimate precursor to L-isoleucine and L-valine, respectively.
  Evidence for the pathway: by sequence model
